Iminoglycine (cpd14545) in ModelSEED biochemistry

formula C2H3NO2, charge 0, mass 72.0; SMILES [NH2+]=CC(=O)[O-]; InChIKey TVMUHOAONWHJBV-UHFFFAOYSA-N

Synonyms: 2-Iminoacetate; 2-iminoacetate; Iminoacetic acid; dehydroglycine; iminioacetate; iminoacetate; iminoacetic acid

KEGG C15809; MetaCyc CPD-12279; ChEBI 77846; BiGG dhgly

Formed in:
- Glycine => 2 H+ + Iminoglycine (rxn07295, EC 1.4.3.19)
- S-Adenosyl-L-methionine + L-Tyrosine + Donor-H2 <=> L-Methionine + 2 H+ + p-Cresol + 5'-Deoxyadenosine + Iminoglycine + Acceptor (rxn21631, EC 4.1.99.19)
- O2 + Glycine => H2O2 + Iminoglycine (rxn23045, EC 1.4.3.19)
- NH3 + Glyoxalate => H2O + Iminoglycine (rxn23589)
- S-Adenosyl-L-methionine + L-Tyrosine + AH2 <=> L-Methionine + p-Cresol + 5'-Deoxyadenosine + A + Iminoglycine (rxn40101)
- S-Adenosyl-L-methionine + L-Tyrosine + 4--1-D-Ribitylamino-5-aminouracil => L-Methionine + H+ + 5'-Deoxyadenosine + Iminoglycine + 5-amino-5-(4-hydroxybenzyl)-6-(D-ribitylimino)-5,6-dihydrouracil (rxn42355, EC 2.5.1.147)
- NADPH + S-Adenosyl-L-methionine + L-Tyrosine => NADP + L-Methionine + p-Cresol + 5'-Deoxyadenosine + Iminoglycine (rxn42709, EC 4.1.99.19)
Consumed in:
- L-Tyrosine + Iminoglycine + C15815 <=> 4-Methyl-5--2-phosphoethyl-thiazole (rxn07297)
- 1-deoxy-D-xylulose5-phosphate + Iminoglycine + Thiocarboxyadenylated-ThiS-Proteins <=> 2 H2O + H+ + 2-[(2R,5Z)-2-Carboxy-4-methylthiazol-5(2H)-ylidene]ethyl phosphate + Thi-S (rxn27289, EC 2.8.1.10)
- 1-deoxy-D-xylulose5-phosphate + Iminoglycine + C15814 <=> 2 H2O + C15810 + 2-[(2R,5Z)-2-Carboxy-4-methylthiazol-5(2H)-ylidene]ethyl phosphate (rxn40102)
- 1-deoxy-D-xylulose5-phosphate + Iminoglycine + [sulfur-carrier protein ThiS]-C-terminal Gly-NH-CH2-C(O)SH <=> 2 H2O + 2 H+ + 2-[(2R,5Z)-2-Carboxy-4-methylthiazol-5(2H)-ylidene]ethyl phosphate + [sulfur-carrier protein ThiS]-C-terminal Gly-Gly (rxn49765)
- 1-deoxy-D-xylulose5-phosphate + Iminoglycine + a thiocarboxylated-[ThiS sulfur-carrier protein] <=> 2 H2O + H+ + 2-[(2R,5Z)-2-Carboxy-4-methylthiazol-5(2H)-ylidene]ethyl phosphate + Thi-S (rxn57556)